(GalNAc)2(GlcA)1(S)1 (cpd21735) in ModelSEED biochemistry

KEGG G13043

Formed in:
- H2O + (GalNAc)2(GlcA)1(S)2 <=> Sulfate + (GalNAc)2(GlcA)1(S)1 (rxn39877)
Consumed in:
- H2O + (GalNAc)2(GlcA)1(S)1 <=> Chondroitin 4-sulfate + GalNAc (rxn39878)